DKK3’s inhibition of the PI3K/Akt signaling pathway
WIF1 and DKK3 in prostate cancer: from molecular pathways to therapeutic targets: a narrative review. Zhiliang Xia, et al. Transl Androl Urol. 2024 Nov 28;13(11). PMC11650354, F5

DKK3’s inhibition of the PI3K/Akt signaling pathway. mTOR, mechanistic target of rapamycin; PTEN, phosphatase and tensin homolog

Candidate Homo sapiens genes, from OCR of the figure and alias matching: DKK3, MTOR, PTEN, RHO, AR
